Acetylmuramyl-Alanyl-Isoglutamine
Homo sapiens, Comparative Toxicogenomics Database, MeSH D000119

Acetylmuramyl-Alanyl-Isoglutamine results in increased expression of protein:
- CD40, CD80, CD83, CD86, CXCL8 (PMID 16299289)
- NOD2 (PMID 28450277)

Acetylmuramyl-Alanyl-Isoglutamine analog results in increased activity of protein:
- B2M, TLR2, TLR4 (PMID 15905553)

Acetylmuramyl-Alanyl-Isoglutamine analog results in increased secretion of protein:
- IL12B, IL6, TNF (PMID 15905553)

Acetylmuramyl-Alanyl-Isoglutamine results in increased phosphorylation of protein:
- NFKBIA (PMID 18413660)

Acetylmuramyl-Alanyl-Isoglutamine results in increased activity of protein:
- RELA (PMID 18413660)

Interactions in context:
- [Acetylmuramyl-Alanyl-Isoglutamine binds to and results in increased activity of NOD2 protein] promotes the reaction [15-acetyldeoxynivalenol results in increased expression of ATF3 mRNA] (PMID 22003189)
- [Acetylmuramyl-Alanyl-Isoglutamine binds to and results in increased activity of NOD2 protein] promotes the reaction [Anisomycin results in increased expression of ATF3 mRNA] (PMID 22003189)
- [Acetylmuramyl-Alanyl-Isoglutamine binds to and results in increased activity of NOD2 protein] promotes the reaction [deoxynivalenol results in increased expression of ATF3 mRNA] (PMID 22003189)
- [[Acetylmuramyl-Alanyl-Isoglutamine binds to and results in increased activity of NOD2 protein] which affects the localization of ELAVL1 protein] promotes the reaction [[ELAVL1 protein binds to ATF3 3' UTR] which results in increased stability of ATF3 mRNA] (PMID 22003189, 22003189)
- [[[Acetylmuramyl-Alanyl-Isoglutamine binds to and results in increased activity of NOD2 protein] which affects the localization of ELAVL1 protein] which co-treated with deoxynivalenol] promotes the reaction [[ELAVL1 protein binds to ATF3 3' UTR] which results in increased stability of ATF3 mRNA] (PMID 22003189, 22003189)
- [[Acetylmuramyl-Alanyl-Isoglutamine binds to and results in increased activity of NOD2 protein] which co-treated with deoxynivalenol] results in increased stability of ATF3 mRNA (PMID 22003189)
- [Acetylmuramyl-Alanyl-Isoglutamine binds to and results in increased activity of NOD2 protein] which results in increased stability of ATF3 mRNA (PMID 22003189)
- ATF3 protein affects the reaction [[[Acetylmuramyl-Alanyl-Isoglutamine binds to and results in increased activity of NOD2 protein] which co-treated with deoxynivalenol] affects the phosphorylation of RELA protein] (PMID 22003189)
- [2,3-bis(palmitoyloxy)-2-propyl-N-palmitoyl-cysteinyl-seryl-seryl-asparaginyl-alanine co-treated with Acetylmuramyl-Alanyl-Isoglutamine] results in increased expression of CD40 protein (PMID 16299289)
- [Acetylmuramyl-Alanyl-Isoglutamine co-treated with heptanoyl-gamma-D-glutamyl-L-meso-diaminopimelyl-D-alanine] results in increased expression of CD40 protein (PMID 16299289)
- [Acetylmuramyl-Alanyl-Isoglutamine co-treated with Lipopolysaccharides] results in increased expression of CD40 protein (PMID 16299289)
- [Acetylmuramyl-Alanyl-Isoglutamine co-treated with heptanoyl-gamma-D-glutamyl-L-meso-diaminopimelyl-D-alanine] results in increased expression of CD80 protein (PMID 16299289)
- [Acetylmuramyl-Alanyl-Isoglutamine co-treated with Lipopolysaccharides] results in increased expression of CD80 protein (PMID 16299289)
- [Acetylmuramyl-Alanyl-Isoglutamine co-treated with heptanoyl-gamma-D-glutamyl-L-meso-diaminopimelyl-D-alanine] results in increased expression of CD83 protein (PMID 16299289)
- [Acetylmuramyl-Alanyl-Isoglutamine co-treated with Lipopolysaccharides] results in increased expression of CD83 protein (PMID 16299289)
- [Acetylmuramyl-Alanyl-Isoglutamine co-treated with heptanoyl-gamma-D-glutamyl-L-meso-diaminopimelyl-D-alanine] results in increased expression of CD86 protein (PMID 16299289)
- [Acetylmuramyl-Alanyl-Isoglutamine co-treated with Lipopolysaccharides] results in increased expression of CD86 protein (PMID 16299289)
- [Acetylmuramyl-Alanyl-Isoglutamine binds to and results in increased activity of NOD2 protein] promotes the reaction [Anisomycin results in increased expression of CXCL1 mRNA] (PMID 22003189)
- [Acetylmuramyl-Alanyl-Isoglutamine binds to and results in increased activity of NOD2 protein] promotes the reaction [deoxynivalenol results in increased expression of CXCL1 mRNA] (PMID 22003189)
- [[Acetylmuramyl-Alanyl-Isoglutamine binds to and results in increased activity of NOD2 protein] which co-treated with deoxynivalenol] results in increased stability of CXCL1 mRNA (PMID 22003189)
- ELAVL1 protein affects the reaction [[[Acetylmuramyl-Alanyl-Isoglutamine binds to and results in increased activity of NOD2 protein] which co-treated with deoxynivalenol] results in increased stability of CXCL1 mRNA] (PMID 22003189)
- [Acetylmuramyl-Alanyl-Isoglutamine binds to and results in increased activity of NOD2 protein] promotes the reaction [Anisomycin results in increased expression of CXCL8 mRNA] (PMID 22003189)
- [Acetylmuramyl-Alanyl-Isoglutamine binds to and results in increased activity of NOD2 protein] promotes the reaction [deoxynivalenol results in increased expression of CXCL8 mRNA] (PMID 22003189)
- [[Acetylmuramyl-Alanyl-Isoglutamine binds to and results in increased activity of NOD2 protein] which co-treated with deoxynivalenol] results in increased stability of CXCL8 mRNA (PMID 22003189)
- [Acetylmuramyl-Alanyl-Isoglutamine co-treated with heptanoyl-gamma-D-glutamyl-L-meso-diaminopimelyl-D-alanine] results in increased expression of CXCL8 protein (PMID 16299289)
- [Acetylmuramyl-Alanyl-Isoglutamine co-treated with Lipid A] results in increased expression of CXCL8 protein (PMID 16299289)
- Acetylmuramyl-Alanyl-Isoglutamine results in increased expression of and results in increased secretion of CXCL8 protein (PMID 18413660)
- Curcumin inhibits the reaction [Acetylmuramyl-Alanyl-Isoglutamine results in increased expression of and results in increased secretion of CXCL8 protein] (PMID 18413660)
- ELAVL1 protein affects the reaction [[[Acetylmuramyl-Alanyl-Isoglutamine binds to and results in increased activity of NOD2 protein] which co-treated with deoxynivalenol] results in increased stability of CXCL8 mRNA] (PMID 22003189)
- epigallocatechin gallate inhibits the reaction [Acetylmuramyl-Alanyl-Isoglutamine results in increased expression of and results in increased secretion of CXCL8 protein] (PMID 18413660)
- parthenolide inhibits the reaction [Acetylmuramyl-Alanyl-Isoglutamine results in increased expression of and results in increased secretion of CXCL8 protein] (PMID 18413660)
- [Acetylmuramyl-Alanyl-Isoglutamine binds to and results in increased activity of NOD2 protein] which affects the localization of ELAVL1 protein (PMID 22003189)
- [[Acetylmuramyl-Alanyl-Isoglutamine binds to and results in increased activity of NOD2 protein] which co-treated with deoxynivalenol] affects the localization of ELAVL1 protein (PMID 22003189)
- [Acetylmuramyl-Alanyl-Isoglutamine co-treated with Lipid A] results in increased expression of IFNG mRNA (PMID 16299289)
- [Acetylmuramyl-Alanyl-Isoglutamine co-treated with Lipid A] results in increased expression of IFNG protein (PMID 16299289)
- [Acetylmuramyl-Alanyl-Isoglutamine co-treated with Pam(3)CSK(4) peptide co-treated with IFNG protein] results in increased expression of [IL12A protein binds to IL12B protein] (PMID 18490488)
- [Acetylmuramyl-Alanyl-Isoglutamine co-treated with Pam(3)CSK(4) peptide co-treated with IFNG protein] results in increased expression of IL12B protein (PMID 18490488)
- [Acetylmuramyl-Alanyl-Isoglutamine co-treated with Pam(3)CSK(4) peptide co-treated with IFNG protein] results in increased expression of [IL12B protein binds to IL23A protein] (PMID 18490488)
- [Acetylmuramyl-Alanyl-Isoglutamine co-treated with resiquimod co-treated with IFNG protein] results in increased expression of IL12A mRNA (PMID 18490488)
- [Acetylmuramyl-Alanyl-Isoglutamine co-treated with resiquimod co-treated with IFNG protein] results in increased expression of [IL12A protein binds to IL12B protein] (PMID 18490488)
- [Acetylmuramyl-Alanyl-Isoglutamine co-treated with resiquimod co-treated with IFNG protein] results in increased expression of IL12B mRNA (PMID 18490488)
- resiquimod promotes the reaction [[Acetylmuramyl-Alanyl-Isoglutamine co-treated with Pam(3)CSK(4) peptide co-treated with IFNG protein] results in increased expression of [IL12A protein binds to IL12B protein]] (PMID 18490488)
- resiquimod promotes the reaction [[Acetylmuramyl-Alanyl-Isoglutamine co-treated with Pam(3)CSK(4) peptide co-treated with IFNG protein] results in increased expression of IL12B protein] (PMID 18490488)
- [Acetylmuramyl-Alanyl-Isoglutamine co-treated with Lipid A] results in increased expression of IL12A mRNA (PMID 16299289)
- [Acetylmuramyl-Alanyl-Isoglutamine co-treated with Lipid A] results in increased expression of [IL12A protein binds to IL12B protein] (PMID 16299289)
- [Acetylmuramyl-Alanyl-Isoglutamine co-treated with Lipopolysaccharides] results in increased expression of [IL12A protein binds to IL12B protein] (PMID 16299289)
- [Acetylmuramyl-Alanyl-Isoglutamine co-treated with Lipid A] results in increased expression of IL12B mRNA (PMID 16299289)
- [Acetylmuramyl-Alanyl-Isoglutamine co-treated with Lipid A] results in increased expression of IL15 mRNA (PMID 16299289)
- [Acetylmuramyl-Alanyl-Isoglutamine co-treated with K-12 lipopolysaccharide] results in increased secretion of IL1B protein modified form (PMID 17404311)
- Curcumin inhibits the reaction [Acetylmuramyl-Alanyl-Isoglutamine results in increased phosphorylation of NFKBIA protein] (PMID 18413660)
- parthenolide inhibits the reaction [Acetylmuramyl-Alanyl-Isoglutamine results in increased phosphorylation of NFKBIA protein] (PMID 18413660)
- Acetylmuramyl-Alanyl-Isoglutamine binds to and affects the activity of NOD2 protein (PMID 18413660)
- [[Acetylmuramyl-Alanyl-Isoglutamine binds to and results in increased activity of NOD2 protein] which co-treated with deoxynivalenol] affects the phosphorylation of RELA protein (PMID 22003189)
- Acetylmuramyl-Alanyl-Isoglutamine promotes the reaction [NOD2 protein binds to NOD2 protein] (PMID 18413660)
- Curcumin inhibits the reaction [Acetylmuramyl-Alanyl-Isoglutamine promotes the reaction [NOD2 protein binds to NOD2 protein]] (PMID 18413660)
- Acetylmuramyl-Alanyl-Isoglutamine results in increased phosphorylation of and affects the localization of RELA protein (PMID 18413660)
- Curcumin inhibits the reaction [Acetylmuramyl-Alanyl-Isoglutamine results in increased activity of RELA protein] (PMID 18413660)
- Curcumin inhibits the reaction [Acetylmuramyl-Alanyl-Isoglutamine results in increased phosphorylation of and affects the localization of RELA protein] (PMID 18413660)
- helenalin inhibits the reaction [Acetylmuramyl-Alanyl-Isoglutamine results in increased activity of RELA protein] (PMID 18413660)
- parthenolide inhibits the reaction [Acetylmuramyl-Alanyl-Isoglutamine results in increased activity of RELA protein] (PMID 18413660)
- parthenolide inhibits the reaction [Acetylmuramyl-Alanyl-Isoglutamine results in increased phosphorylation of RELA protein] (PMID 18413660)
